MNXR143294: Phospholipase A (phosphatidylglycerol)

Reaction: 36 hexadecanoate (MNXM108) + 7 (9Z)-hexadecenoate (MNXM1107900) + 50 (9Z)-octadecenoate (MNXM1364393) + 5 (9E)-tetradecenoic acid (MNXM1364443) + 2 tetradecanoate (MNXM314) + 2 Acyl-glycerophosphoglycerol (E.coli) (MNXM4433) = 2 Phosphatidylglycerol (Ecoli) (MNXM90562) + 100 H2O (WATER)
Not balanced or not checked.
Compounds:
- hexadecanoate (MNXM108; chebi:7896), C16H31O2, charge -1, SMILES CCCCCCCCCCCCCCCC(=O)[O-]
- (9Z)-hexadecenoate (MNXM1107900; chebi:32372), C16H29O2, charge -1, SMILES CCCCCC/C=C\CCCCCCCC(=O)[O-]
- (9Z)-octadecenoate (MNXM1364393; chebi:30823), C18H33O2, charge -1, SMILES CCCCCCCC/C=C\CCCCCCCC(=O)[O-]
- (9E)-tetradecenoic acid (MNXM1364443; chebi:131381), C14H26O2, charge 0, SMILES CCCC/C=C/CCCCCCCC(=O)O
- tetradecanoate (MNXM314; chebi:30807), C14H27O2, charge -1, SMILES CCCCCCCCCCCCCC(=O)[O-]
- Acyl-glycerophosphoglycerol (E.coli) (MNXM4433; biggM:agpg_EC)
- Phosphatidylglycerol (Ecoli) (MNXM90562; biggM:pg_EC)
- H2O (WATER; mnx:WATER), H2O, charge 0, SMILES [H]O[H]

The same reaction in each source database:
- BiGG PLIPA1 (Phospholipase A (phosphatidylglycerol)): H+ + 0.36 Hexadecanoate (n-C16:0) + 0.07 Hexadecenoate (n-C16:1) + 0.5 Octadecenoate (n-C18:1) + 0.02 Tetradecanoate (n-C14:0) + 0.05 Tetradecenoate (n-C14:1) + 0.02 Acyl-glycerophosphoglycerol  (E.coli) = H2O H2O + 0.02 Phosphatidylglycerol (Ecoli)
